Text mining of the figure suggests these Homo sapiens genes: MOK, AD5, COCH

Caption: The predicted metabolic pathway of lignocellulose-derived inhibitors. a–g indicated the predicted degradation pathway of furfural, HMF, 4-hydroxybenzaldehyde, vanillin, syringaldehyde, acetic acid, and formic acid, respectively. The differentially expressed gene pairs were marked with red color. The numbers marked with red and green in bracket separately indicated differentially up-regulated and down-regulated genes during the degradation of the inhibitors. ACAA acetyl-CoA acetyltransferase, ACSS acetyl-CoA synthetase, ACO aconitate hydratase, ADH alcohol dehydrogenase, MOX alcohol oxidase, ALDH aldehyde dehydrogenase, AKR/ARI aldo/keto reductase/aldehyde reductase, AAD aryl-alcohol dehydrogenase, AAO aryl-alcohol oxidase, CMC 3-carboxymuconate cycloisomerase, CS1 citrate synthase (peroxisomal), FDH formate dehydrogenase, FCS 2-furoyl-CoA synthetase, FUM fumarate hydratase, GMC oxidoreductase glucose–methanol–choline (Gmc) oxidoreductase, HBM 4-hydroxybenzoate 3-monooxygenase, IDH isocitrate dehydrogenase, MDH1 malate dehydrogenase (mitochondrial), OCT 3-oxoadipate CoA-transferase, OGDH oxoglutarate dehydrogenase complex, hmfE 2-oxoglutaroyl-CoA hydrolase, PCD protocatechuate 3,4-dioxygenase, PDH pyruvate dehydrogenase, SDH succinate dehydrogenase, VAO vanillyl-alcohol oxidase
Paper: Heterozygous diploid structure of Amorphotheca resinae ZN1 contributes efficient biodetoxification on solid pretreated corn stover. Xia Yi, et al. Biotechnol Biofuels. 2019;12:126. PMC6528196, Fig. 3
Pathway figure: Predicted metabolic pathway of lignocellulose-derived inhibitors
